The Bx biosynthetic pathway and deglucosylation by Beta-glucosidase (Glu)
Dispersed Benzoxazinone Gene Cluster: Molecular Characterization and Chromosomal Localization of Glucosyltransferase and Glucosidase Genes in Wheat and Rye. Masayuki Sue, et al. Plant Physiol. 2011 Nov;157(3):985-997. PMC3252142, F1

The Bx biosynthetic pathway and deglucosylation by β-glucosidase (Glu). The enzyme catalyzing each reaction is shown in a box. Black boxes indicate glucosyltransferase (GT) and Glu examined in this study. BX6 and BX7, which catalyze sequential 7-hydroxylation and 7-O-methylation of DIBOA-Glc to DIMBOA-Glc, have been identified in maize but not in wheat or rye. The GTs we identified have been designated TaGTs and ScGT in wheat and rye, respectively. The corresponding GTs in maize have been designated BX8 and BX9.

Text mining of the figure suggests these Homo sapiens genes: KAT7
